Erdosteine (INN)
KEGG drug D07383
Also called: Mucotec (TN)

## Properties
Formula: C8H11NO4S2
Exact mass: 249.0130
Mol weight: 249.31

## Efficacy
Mucolytic

## Classification
Anatomical Therapeutic Chemical (ATC) classification > R RESPIRATORY SYSTEM > R05 COUGH AND COLD PREPARATIONS > R05C EXPECTORANTS, EXCL. COMBINATIONS WITH COUGH SUPPRESSANTS > R05CB Mucolytics > R05CB15 Erdosteine

## Comment
Cysteine derivative
ATC code: R05CB15

## Cross-references
CAS: 84611-23-4
PubChem: 51091719
LigandBox: D07383
J-GLOBAL: J325.880G
